COL5A1: innate immunity interactions
Curated in InnateDB. Organism: Homo sapiens.

COL5A1 interacts with Sparc (physical association). solid phase assay, PMID 2745554